A KEGG ortholog group

Pathways:
* Viral life cycle - HIV-1 (map03250)

Functional classification:
* KEGG Orthology (KO) > Brite Hierarchies > Protein families: genetic information processing > Spliceosome
* Spliceosome > Other splicing related proteins > Spliceosome associated proteins (SAPs) > SR-related proteins

The ortholog described above: PC4 and SFRS1-interacting protein
KEGG ortholog K25057
Symbol: PSIP1, LEDGF

Genes in model organisms:
* Homo sapiens (human): PSIP1
* Mus musculus (house mouse): Psip1
* Drosophila melanogaster (fruit fly): Jasper
* Rattus norvegicus (rat): Psip1
* Danio rerio (zebrafish): psip1a

References:
* Ge H et al. Isolation of cDNAs encoding novel transcription coactivators p52 and p75 reveals an alternate regulatory mechanism of transcriptional activation. EMBO J 17:6723-9 (1998) PMID:9822615
